Organism: Bos taurus
Type: enzyme
General function: Nucleotide transport and metabolism
Specific function: Provides the precursors necessary for DNA synthesis. Catalyzes the biosynthesis of deoxyribonucleotides from the corresponding ribonucleotides.

Reactions:
dGDP + Thioredoxin Disulfide + Water <=> Guanosine diphosphate + Thioredoxin

Associated metabolites:
Guanosine; Pyrophosphate

Pathways:
DNA replication; Genetic information processing

Protein: Ribonucleoside-diphosphate reductase (gene RRM1, UniProt Q32LP1, BMDBP01086)